Relations of Homo sapiens TYR in HumanCyc, through Pathway Commons
These relations were computed from reaction records, so a cited paper may support only one of the underlying steps.

TYR catalyses a step that follows the step catalysed by ACOX2 [PMID 8387517, 11171088]; AKR1C1; AKR1C2 [PMID 8573067]; AKR1C4; AKR1D1 [PMID 11171088]; AOX1 [PMID 11171088]; BZW1 [PMID 11171088]; CHDH [PMID 11171088, 23906661]; COX15 [PMID 11171088, 12474143]; D2HGDH [PMID 11171088, 15070399]; DDT; DHDH; GTPBP3 [PMID 11171088, 12011058, 12370316]; HAO1 [PMID 11171088]; IYD [PMID 6814365, 25395621]; L2HGDH [PMID 11171088]; MTO1 [PMID 11171088, 12011058, 12370316]; PAH [PMID 3298976, 5294951, 6814365, 9450897, 10727395]; RETSAT [PMID 11171088]; SLC3A2 [PMID 200, 5294951, 6814365, 10574970, 12634921, 18195088 and 1 more]; SLC7A5 [PMID 5294951, 6814365, 12634921, 19035290]; TH [PMID 6127111, 12210722].
TYR catalyses a step that precedes the step catalysed by ACOX2 [PMID 8387517, 11171088]; AKR1D1 [PMID 11171088]; AOX1 [PMID 11171088]; BZW1 [PMID 11171088]; CHDH [PMID 11171088, 23906661]; COMT; COX15 [PMID 11171088, 12474143]; D2HGDH [PMID 11171088, 15070399]; DDC [PMID 4091266]; GTPBP3 [PMID 11171088, 12011058, 12370316]; HAO1 [PMID 11171088]; L2HGDH [PMID 11171088]; MTO1 [PMID 11171088, 12011058, 12370316]; RETSAT [PMID 11171088].
TYR controls consumption of L-dopa zwitterion [PMID 4853153]; catechol; cis-caffeate.
TYR controls production of 1,2-benzoquinone.